Reaction: 2-Dehydro-3-deoxy-D-galactonate 6-phosphate <-> D-Glyceraldehyde 3-phosphate + Pyruvate (SABIO-RK)